dTDP
KEGG compound C00363
Also called: Deoxythymidine 5'-diphosphate

Properties:
* Formula: C10H16N2O11P2
* Exact mass: 402.0229
* Mol weight: 402.19

Reactions:
* dTDP + H2O <=> dTMP + Orthophosphate (R02092, EC 3.6.1.5)
* ATP + dTDP <=> ADP + dTTP (R02093, EC 2.7.4.6)
* ATP + dTMP <=> ADP + dTDP (R02094, EC 2.7.4.12, 2.7.4.9)
* dTTP + H2O <=> dTDP + Orthophosphate (R02095, EC 3.6.1.39, 3.6.1.5)
* dTDP-L-dihydrostreptose + Streptidine 6-phosphate <=> dTDP + O-(1->4)-alpha-L-Dihydrostreptosyl-streptidine 6-phosphate (R04222, EC 2.4.2.27)
* Erythronolide B + dTDP-L-mycarose <=> 3-O-alpha-Mycarosylerythronolide B + dTDP (R05530, EC 2.4.1.328)
* dTDP-D-desosamine + 3-O-alpha-Mycarosylerythronolide B <=> Erythromycin D + dTDP (R05531, EC 2.4.1.278)
* dTDP-3,4-dioxo-2,6-dideoxy-D-glucose <=> Maltol + dTDP (R06443)
* Tylactone + dTDP-D-mycaminose <=> 5-O-beta-D-Mycaminosyltylactone + dTDP (R06450, EC 2.4.1.316)
* 5-O-beta-D-Mycaminosyltylonolide + dTDP-6-deoxy-D-allose <=> Demethyllactenocin + dTDP (R06451, EC 2.4.1.317)
* Demethyllactenocin + dTDP-L-mycarose <=> Demethylmacrocin + dTDP (R06452, EC 2.4.1.318)
* Oleandolide + dTDP-L-olivose <=> L-Olivosyl-oleandolide + dTDP (R06455)
* L-Oleandrosyl-oleandolide + dTDP-D-desosamine <=> Oleandomycin + dTDP (R06457)
* 10-Deoxymethynolide + dTDP-D-desosamine <=> 10-Deoxymethymycin + dTDP (R06460, EC 2.4.1.277)
* Narbonolide + dTDP-D-desosamine <=> Narbomycin + dTDP (R06461, EC 2.4.1.277)
* Avermectin B2a aglycone + dTDP-L-oleandrose <=> Avermectin B2a monosaccharide + dTDP (R06484, EC 2.4.1.-)
* Avermectin B2a monosaccharide + dTDP-L-oleandrose <=> Avermectin B2a + dTDP (R06485, EC 2.4.1.-)
* Avermectin A2a aglycone + dTDP-L-oleandrose <=> Avermectin A2a monosaccharide + dTDP (R06486, EC 2.4.1.-)
* Avermectin A2a monosaccharide + dTDP-L-oleandrose <=> Avermectin A2a + dTDP (R06487, EC 2.4.1.-)
* Avermectin B1a aglycone + dTDP-L-oleandrose <=> Avermectin B1a monosaccharide + dTDP (R06488, EC 2.4.1.-)
* Avermectin B1a monosaccharide + dTDP-L-oleandrose <=> Avermectin B1a + dTDP (R06489, EC 2.4.1.-)
* Avermectin A1a aglycone + dTDP-L-oleandrose <=> Avermectin A1a monosaccharide + dTDP (R06490, EC 2.4.1.-)
* Avermectin A1a monosaccharide + dTDP-L-oleandrose <=> Avermectin A1a + dTDP (R06491, EC 2.4.1.-)
* Avermectin B2b aglycone + dTDP-L-oleandrose <=> Avermectin B2b monosaccharide + dTDP (R06492, EC 2.4.1.-)
* Avermectin B2b monosaccharide + dTDP-L-oleandrose <=> Avermectin B2b + dTDP (R06493, EC 2.4.1.-)
* Avermectin A2b aglycone + dTDP-L-oleandrose <=> Avermectin A2b monosaccharide + dTDP (R06494, EC 2.4.1.-)
* Avermectin A2b monosaccharide + dTDP-L-oleandrose <=> Avermectin A2b + dTDP (R06495, EC 2.4.1.-)
* Avermectin B1b aglycone + dTDP-L-oleandrose <=> Avermectin B1b monosaccharide + dTDP (R06496, EC 2.4.1.-)
* Avermectin B1b monosaccharide + dTDP-L-oleandrose <=> Avermectin B1b + dTDP (R06497, EC 2.4.1.-)
* Avermectin A1b aglycone + dTDP-L-oleandrose <=> Avermectin A1b monosaccharide + dTDP (R06498, EC 2.4.1.-)
* Avermectin A1b monosaccharide + dTDP-L-oleandrose <=> Avermectin A1b + dTDP (R06499, EC 2.4.1.-)
* Erythromycin C + dTDP-L-megosamine <=> Megalomicin A + dTDP (R06506)
* Urdamycinone B + dTDP-beta-L-rhodinose <=> 100-1 + dTDP (R06659)
* 100-1 + dTDP-D-olivose <=> Urdamycin B + dTDP (R06660, EC 2.4.1.-)
* 104-2 + dTDP-beta-L-rhodinose + dTDP-D-olivose <=> 124-1 + 2 dTDP (R06662)
* Urdamycinone F + 2 dTDP-beta-L-rhodinose + dTDP-D-olivose <=> Urdamycin F + 3 dTDP (R06664)
* Aquayamycin + dTDP-beta-L-rhodinose <=> 100-2 + dTDP (R06666)
* 100-2 + dTDP-beta-L-rhodinose <=> Urdamycin G + dTDP (R06667)
* Urdamycin G + dTDP-D-olivose <=> Urdamycin A + dTDP (R06668, EC 2.4.1.-)
* epsilon-Rhodomycinone + dTDP-beta-L-daunosamine <=> Rhodomycin D + dTDP (R06684, EC 2.4.1.-)
* Premithramycinone + dTDP-D-olivose <=> Premithramycin A1 + dTDP (R06716, EC 2.4.1.-)
* Premithramycin A1 + dTDP-D-oliose <=> Premithramycin A2' + dTDP (R06717, EC 2.4.1.-)
* Premithramycin A2' + dTDP-D-mycarose <=> Premithramycin A3' + dTDP (R06718)
* Coumermic acid + 2 dTDP-5-dimethyl-L-lyxose + 2 S-Adenosyl-L-methionine <=> Coumermycin D + 2 dTDP + 2 S-Adenosyl-L-homocysteine (R06767)
* Novobiocic acid + dTDP-5-dimethyl-L-lyxose <=> Demethyldecarbamoylnovobiocin + dTDP (R06770, EC 2.4.1.302)
* Chlorobiocic acid + dTDP-5-dimethyl-L-lyxose <=> Novclobiocin 105 + dTDP (R06773)
* alpha-D-Galactosyl-diphosphoundecaprenol + dTDP-L-rhamnose <=> alpha-L-Rhamnosyl-(1->3)-alpha-D-galactosyl-diphosphoundecaprenol + dTDP (R08857, EC 2.4.1.-)
* Aklavinone + dTDP-beta-L-rhodosamine <=> Aclacinomycin T + dTDP (R09331, EC 2.4.1.326)
* Aclacinomycin T + dTDP-2-deoxy-beta-L-fucose <=> Aclacinomycin S + dTDP (R09332, EC 2.4.1.327)
* UWM6 + dTDP-D-olivose <=> C1'-C9-Glycosylated UWM6 + dTDP (R09345, EC 2.4.1.-)
* Premithramycin A3 + dTDP-D-olivose <=> 3A-Deolivosylpremithramycin B + dTDP (R09351, EC 2.4.1.-)
* 3A-Deolivosylpremithramycin B + dTDP-D-olivose <=> Premithramycin B + dTDP (R09352, EC 2.4.1.-)
* dTDP-L-rhamnose + N-Acetyl-alpha-D-glucosaminyl-diphospho-trans,octacis-decaprenol <=> dTDP + alpha-L-Rhamnopyranosyl-(1->3)-N-acetyl-alpha-D-glucosaminyl-diphospho-trans,octacis-decaprenol (R10175, EC 2.4.1.289)
* N-Acetyl-beta-D-mannosaminuronosyl-(1->4)-N-acetyl-alpha-D-glucosaminyl-diphospho-ditrans,octacis-undecaprenol + dTDP-4-acetamido-4,6-dideoxy-alpha-D-galactose <=> 4-Acetamido-4,6-dideoxy-alpha-D-galactosyl-(1->4)-N-acetyl-beta-D-mannosaminuronosyl-(1->4)-N-acetyl-alpha-D-glucosaminyl-diphospho-ditrans,octacis-undecaprenol + dTDP (R10303, EC 2.4.1.325)
* dTDP-L-epivancosamine + Desvancosaminyl-vancomycin <=> dTDP + Chloroorienticin B (R10595, EC 2.4.1.311)
* dTDP-L-vancosamine + Desvancosaminyl-vancomycin <=> dTDP + Vancomycin (R10833, EC 2.4.1.322)
* dTDP-6-deoxy-D-allose + Mycinamicin VII <=> Mycinamicin VI + dTDP (R10874, EC 2.4.1.-)
* dTDP-D-desosamine + Protomycinolide IV <=> Mycinamicin VIII + dTDP (R10876, EC 2.4.1.-)
* dTDP-L-rhamnose + 8-Demethyltetracenomycin C <=> dTDP + 8-Demethyl-8-alpha-L-rhamnosyltetracenomycin C (R10955, EC 2.4.1.331)
* K-252c + dTDP-L-ristosamine <=> Holyrine A + dTDP (R11122, EC 2.4.-.-)
* dTDP-4-hydroxyamino-4,6-dideoxy-alpha-D-glucose + Calicheamicinone <=> dTDP + Calicheamicin T0 (R11417, EC 2.4.1.-)
* dTDP-4-deoxy-4-thio-alpha-D-digitoxose + Calicheamicin T0 <=> dTDP + 4-Deoxy-4-thio-alpha-D-digitoxosyl-calicheamicin T0 (R11418, EC 2.4.1.-)
* dTDP-4-ethylamino-3-O-methyl-2,4-dideoxy-L-threo-pentopyranose + Calicheamicin PsAg <=> dTDP + Calicheamicin alpha1(I) (R11420, EC 2.4.2.-)
* dTDP-4-ethylamino-3-O-methyl-2,4-dideoxy-L-threo-pentopyranose + Calicheamicin alpha3(I) <=> dTDP + Calicheamicin gamma(1)I (R11421, EC 2.4.2.-)
* dTDP-3-O-methyl-beta-L-rhamnose + Calicheamicin alpha1(I) <=> dTDP + Calicheamicin gamma(1)I (R11422, EC 2.4.1.-)
* dTDP-3-O-methyl-beta-L-rhamnose + Calicheamicin PsAg <=> dTDP + Calicheamicin alpha3(I) (R11423, EC 2.4.1.-)
* dTDP-L-rhamnose + GlcNAc-pyrophosphoryldecaprenol <=> dTDP + Rhamnosyl-N-acetyl-glucosaminyl-decaprenyl diphosphate (R12077, EC 2.4.1.289)
* dTDP-L-rhamnose + alpha-D-Galactosyl-diphospho-ditrans,octacis-undecaprenol <=> dTDP + G13156 (R12739, EC 2.4.1.377)
* dTDP-L-rhamnose + G13160 <=> dTDP + G13154 (R12743, EC 2.4.1.381)

Pathways:
* Pyrimidine metabolism (map00240)
* Metabolic pathways (map01100)
* Nucleotide metabolism (map01232)

Modules:
* Pyrimidine deoxyribonucleotide biosynthesis, UDP => dTTP (M00938)

Classification:
* Compounds with biological roles > Nucleic acids > Nucleotides > Deoxyribonucleotides

Cross-references:
* CAS: 491-97-4
* PubChem: 3654
* ChEBI: 18075
* KNApSAcK: C00019696
* PDB-CCD: TYD[PDBj]
* J-GLOBAL: J247.693B
